Candidate Homo sapiens genes, from OCR of the figure and alias matching: ADAM17, NOTCH1, TLR2, TLR4

Caption: Proposed model for E. chaffeensis TRP120-mediated activation of canonical Notch signaling pathway and inhibition of TLR2/4 expression. (Step 1) E. chaffeensis TRP120 effector interaction with ADAM17 activates the metalloprotease, resulting in cleavage of the substrate Notch1, and subsequent cleavage by γ-secretase causes (step 2) nuclear translocation of NICD, the transcriptionally active form of which binds with RBPjκ and MAML proteins. This triprotein complex activates transcription of Notch target genes, which causes inhibition of the ERK1/2 and p38 MAPK pathways (step 3). The downstream transcription factor PU.1 expression is repressed, which causes further inhibition of monocyte TLR2/4 expression (step 4). Inhibition of TLR2/4 expression causes both inhibition of E. chaffeensis recognition and TLR-mediated proinflammatory cytokine production needed for the activation of monocytes and clearance of ehrlichiae.
Paper: Ehrlichia chaffeensis TRP120 Activates Canonical Notch Signaling To Downregulate TLR2/4 Expression and Promote Intracellular Survival. Taslima T. Lina, et al. mBio. 2016 Jul-Aug;7(4):e00672-16. PMC4958247, FIG 10
Pathway figure: Ehrlichia chaffeensis TRP120-mediated activation of canonical Notch signaling pathway and inhibition of TLR2/4 expression
